GCK (glucokinase (hexokinase 4))
Signalling relations curated in SPIKE. Organism: Homo sapiens.

Upstream: BAD activates (+) GCK by physical interaction [Danial 2008, PMID 19641507]
Interacts with: BAD [PMID 19641507]; PFKFB1 (Y2H) [PMID 17145710]; GCKR (Y2H) [PMID 11473043, 17145710]; MAP3K11 (IP) [PMID 11784851]; MAP3K1 (IP) [PMID 11784851]